# zinc finger protein Sdc-1
KEGG ortholog K22412
Symbol: SDC-1

[Functional classification]
- KEGG Orthology (KO) > Brite Hierarchies > Protein families: genetic information processing > Transcription factors
- Transcription factors > Eukaryotic type > Zinc finger > Cys2His2 others

[Genes in model organisms]
- Caenorhabditis elegans (nematode): sdc-1

[References]
- Nonet ML and Meyer BJ. Early aspects of Caenorhabditis elegans sex determination and dosage compensation are regulated by a zinc-finger protein. Nature 351:65-8 (1991) PMID:2027384
